Ortholog: GntR family transcriptional regulator, histidine utilization repressor
KEGG ortholog K05836
Symbol: hutC

Functional classification:
KEGG Orthology (KO) > Brite Hierarchies > Protein families: genetic information processing > Transcription factors
Transcription factors > Prokaryotic type > Helix-turn-helix > GntR family

Genes in model organisms:
Pseudomonas aeruginosa PAO1: hutC

Cross-references:
COG: COG2188

References:
Allison SL and Phillips AT. Nucleotide sequence of the gene encoding the repressor for the histidine utilization genes of Pseudomonas putida. J Bacteriol 172:5470-6 (1990) PMID:2203753
